Ligand: Cd55
Organism: Mus musculus
Protein name: Complement decay-accelerating factor, GPI-anchored

Receptors in cell-cell communication lists:
- Adgre5 (Adhesion G protein-coupled receptor E5): listed by Baccin 2020, Cain 2020, CellChatDB v2, Ding 2016; ADGRE signalling; cell-cell contact; membrane ligand; curators' verdict: correct; PMID 31462748, 23447688
- Cr1l (Complement component receptor 1-like protein): listed by Baccin 2020; membrane ligand; curators' verdict: incorrect; PMID 11694537
- Defa2 (Alpha-defensin 2): listed by Cain 2020
- E9QJS7: listed by OmniPath ligrecextra; stimulation; PMID 31462748, 12417446, 10540231, 11297558, 33992645